EC 1.14.14.123: oryzalexin D synthase (BRENDA)
BRENDA pathways: diterpene phytoalexins precursors biosynthesis
MetaCyc pathways: oryzalexin D and E biosynthesis

Wang, Q.; Hillwig, M.; Okada, K.; Yamazaki, K.; Wu, Y.; Swaminathan, S.; Yamane, H.; Peters, R. Characterization of CYP76M5-8 indicates metabolic plasticity within a plant biosynthetic gene cluster (2012), J. Biol. Chem., 287, 6159-6168.
Organisms: Oryza sativa
Natural substrates and products: ent-sandaracopimaradien-3beta-ol + [reduced NADPH-hemoprotein reductase] + O2 -> oryzalexin D + [oxidized NADPH-hemoprotein reductase] + H2O
Substrates and products: ent-cassadiene + [reduced NADPH-hemoprotein reductase] + O2 -> ?; ent-isokaurene + [reduced NADPH-hemoprotein reductase] + O2 -> ?; ent-kaurene + [reduced NADPH-hemoprotein reductase] + O2 -> ?; ent-pimaradiene + [reduced NADPH-hemoprotein reductase] + O2 -> ?; no reaction with syn-pimaradien-19-oic acid, syn-stemodene, syn-stemarene, or syn-labdatriene; syn-pimaradiene + [reduced NADPH-hemoprotein reductase] + O2 -> momilactone A + [oxidized NADPH-hemoprotein reductase] + H2O
KM: 0.002 mM for syn-pimaradiene (pH and temperature not specified in the publication); 0.004 mM for ent-cassadiene (pH and temperature not specified in the publication); 0.004 mM for ent-pimaradiene (pH and temperature not specified in the publication); 0.005 mM for ent-kaurene (pH and temperature not specified in the publication); 0.007 mM for ent-sandaracopimaradien-3beta-ol (pH and temperature not specified in the publication); 0.015 mM for ent-isokaurene (pH and temperature not specified in the publication)
kcat: 0.006 s-1 for ent-cassadiene (pH and temperature not specified in the publication); 0.006 s-1 for syn-pimaradiene (pH and temperature not specified in the publication); 0.009 s-1 for ent-kaurene (pH and temperature not specified in the publication); 0.009 s-1 for ent-pimaradiene (pH and temperature not specified in the publication); 0.011 s-1 for ent-sandaracopimaradien-3beta-ol (pH and temperature not specified in the publication); 0.015 s-1 for ent-isokaurene (pH and temperature not specified in the publication)
kcat/KM: 1 mM-1 s-1 for ent-isokaurene (pH and temperature not specified in the publication); 1.5 mM-1 s-1 for ent-cassadiene (pH and temperature not specified in the publication); 1.6 mM-1 s-1 for ent-sandaracopimaradien-3beta-ol (pH and temperature not specified in the publication); 1.8 mM-1 s-1 for ent-kaurene (pH and temperature not specified in the publication); 2.3 mM-1 s-1 for ent-pimaradiene (pH and temperature not specified in the publication); 2.6 mM-1 s-1 for syn-pimaradiene (pH and temperature not specified in the publication)
Cloning: expressed in Escherichia coli C41 cells
Names used: CYP76M8

Wu, Y.; Wang, Q.; Hillwig, M.; Peters, R. Picking sides: Distinct roles for CYP76M6 and CYP76M8 in rice oryzalexin biosynthesis (2013), Biochem. J., 454, 209-216.
Organisms: Oryza sativa
Natural substrates and products: ent-sandaracopimaradien-3beta-ol + [reduced NADPH-hemoprotein reductase] + O2 -> oryzalexin D + [oxidized NADPH-hemoprotein reductase] + H2O
Names used: CYP76M8

Buti, M.; Pasquariello, M.; Ronga, D.; Milc, J.A.; Pecchioni, N.; Ho, V.T.; Pucciariello, C.; Perata, P.; Francia, E. Transcriptome profiling of short-term response to chilling stress in tolerant and sensitive Oryza sativa ssp. japonica seedlings (2018), Funct. Integr. Genomics, 18, 627-644.
Organisms: Oryza sativa Japonica Group
Protein: CYP76M8 (Q6YTF1) (cultivars Thaibonnet and Volano, and cultivars Arborio, Carnaroli, Baldo, S. Andrea, Loto, Vialone Nano, Augusto, Balilla, Nipponbare, Eurosis, and Gange)
Natural substrates and products: ent-sandaracopimaradien-3beta-ol + [reduced NADPH-hemoprotein reductase] + O2 -> oryzalexin D + [oxidized NADPH-hemoprotein reductase] + H2O
Substrates and products: the enzyme is active with ent-sandaracopimaradiene, ent-pimaradiene, ent-isokaurene, ent-cassadiene, ent-kaurene, and syn-pimaradiene as substrates
Cofactors: cytochrome P450 (the enzyme is a cytochrome P450 monooxygenase); heme
Metals and ions: Fe2+ (required, in the heme)
Function: chilling and cold effects on 13 different plant cultivar phenotypes are compared, overview; physiological function (genotyping-phenotyping of the enzyme involved in response to low temperatures from the two cultivars Thaibonnet and Volano, analysis of the short-term molecular responses of the two genotypes to low temperatures at two different time-points (referred to as early and late) between those two cultivars, overview. Cultivars Thaibonnet and Volano are cold-sensitive and cold-resistant, respectively)
Expression: up-regulated (gene CYP76M8 (Os02g0569400) is strongly upregulated only in the cold-tolerant genotype Volano at both early and late stage)
Source tissue: seedling
Cloning: gene C76M8, genotyping, quantitative real-time PCR enzyme expression analysis
Names used: see also EC 1.14.14.112, ent-cassa-12,15-diene 11-hydroxylase; oryzalexin D synthase

Li, R.; Zhang, J.; Li, Z.; Peters, R.J.; Yang, B. Dissecting the labdane-related diterpenoid biosynthetic gene clusters in rice reveals directional cross-cluster phytotoxicity (2022), New Phytol., 233, 878-889.
Organisms: Oryza sativa Japonica Group
Protein: CYP76M8 (Q6YTF1) (cv. Kitaake)
Natural substrates and products: ent-sandaracopimaradien-3beta-ol + [reduced NADPH-hemoprotein reductase] + O2 -> oryzalexin D + [oxidized NADPH-hemoprotein reductase] + H2O
Cofactors: cytochrome P450 (the enzyme is a cytochrome P450 monooxygenase); heme
Metals and ions: Fe2+ (required, in the heme)
Function: evolution (directional cross-cluster phytotoxicity, presumably arising from the accumulation of LRD intermediates dependent on the c4BGC in the absence of enzymes CYP76M7 and CYP76M8, highlights their interdependent evolution and the selective pressures driving BGC assembly); malfunction (deletion of the BGC from chromosome 2 (c2BGC), which is associated with phytocassane biosynthesis, but not that from chromosome 4 (c4BGC), which is associated with momilactone biosynthesis, leads to a lesion mimic phenotype. This phenotype is dependent on two closely related genes encoding cytochrome P450 (CYP) monooxygenases, CYP76M7 and CYP76M8, from the c2BGC. Rather than being redundant, CYP76M7 has been associated with the production of phytocassanes, whereas CYP76M8 is associated with momilactone biosynthesis. Intriguingly, the lesion mimic phenotype is not present in a line with both BGCs deleted. Phytocassanes, momilactones and oryzalexin S are no longer detectable in DELTAc2/c4bgc plants, and production of oryzalexins A-F is significantly reduced. Mutants DELTAc2bgc and DELTAc2/c4bgc mutant plants are significantly more susceptible to both strains of Magnaporthe oryzae applied than the wild-type strain Kitaake, although this effect is much more pronounced with Magnaporthe oryzae strain O254 than with strain CA89. By contrast, DELTAc4bgc mutant plants do not exhibit significantly increased susceptibility to either strain of Magnaporte oryzae. DELTAc2bgc and DELTAc2/c4bgc plants are significantly more susceptible to pathogen Xanthomonas oryzae pv. oryzae (Xoo) strain PXO99, with almost a 10fold increase in colony forming units (CFU) relative to the wild-type, while DELTAc4bgc plants instead exhibit a slight but significant decrease in CFU); metabolism (Oryza sativa is a staple food crop and serves as a model cereal plant. It contains two biosynthetic gene clusters (BGCs) for the production of labdane-related diterpenoids (LRDs), which serve important roles in combating biotic and abiotic stress. Two closely related genes encoding cytochrome P450 (CYP) mono-oxygenases, CYP76M7 and CYP76M8, belong to the BGC from chromosome 2, c2BGC. Enzyme CYP76M8 is associated with momilactone biosynthesis, it plays a less important role in phytocassane biosynthesis. The results reveal directional cross-cluster phytotoxicity, presumably arising from the accumulation of LRD intermediates dependent on the BGC from chromosome 4, c4BGC, in the absence of CYP76M7 and CYP76M8, highlighting their interdependent evolution and the selective pressures driving BGC assembly); physiological function (enzyme CYP76M8 is associated with momilactone biosynthesis, it plays a less important role in phytocassane biosynthesis. Biosynthetic gene cluster of chromosome 2 (c2BGC)-dependent LRDs act as phytoalexins and phytoanticipins against Xanthomonas oryzae pv. oryzae (Xoo) infection)
Source tissue: seedling
Variants: construction of CYP76M8 knockout mutants. CRISPR/Cas9 can be applied to simultaneously target multiple genes/loci, i.e. CYP76M8 and related gene CYP76M7. The lesion mimic phenotype depends on both CYP76M7 and CYP76M8, as exhibited by cyp76m7/8 double, but not cyp76m7 or cyp76m8 single, mutant lines. The lesions arise from directional phytotoxicity, presumably from the BGC from chromosome 4 (c4BGC)-dependent labdane-related diterpenoid (LRD) intermediates that accumulate in the absence of the BGC from chromosome 2 (c2BGC), specifically loss of CYP76M7 and CYP76M8. Phytocassanes, momilactones and oryzalexin S are no longer detectable in DELTAc2/c4bgc plants, and production of oryzalexins A-F is significantly reduced. Mutants DELTAc2bgc and DELTAc2/c4bgc mutant plants are significantly more susceptible to both strains of Magnaporthe oryzae applied than the wild-type strain Kitaake, although this effect is much more pronounced with Magnaporthe oryzae strain O254 than with strain CA89. By contrast, DELTAc4bgc mutant plants do not exhibit significantly increased susceptibility to either strain of Magnaporte oryzae. DELTAc2bgc and DELTAc2/c4bgc plants are significantly more susceptible to pathogen Xanthomonas oryzae pv. oryzae (Xoo) strain PXO99, with almost a 10fold increase in colony forming units (CFU) relative to the wild-type, while DELTAc4bgc plants instead exhibit a slight but significant decrease in CFU
Names used: CYP76M8

Kitaoka, N.; Zhang, J.; Oyagbenro, R.K.; Brown, B.; Wu, Y.; Yang, B.; Li, Z.; Peters, R.J. Interdependent evolution of biosynthetic gene clusters for momilactone production in rice (2021), Plant Cell, 33, 290-305.
Organisms: Oryza sativa Japonica Group
Protein: CYP76M8 (Q6YTF1)
Natural substrates and products: ent-sandaracopimaradien-3beta-ol + [reduced NADPH-hemoprotein reductase] + O2 -> oryzalexin D + [oxidized NADPH-hemoprotein reductase] + H2O
Substrates and products: the enzyme is active with ent-sandaracopimaradiene, ent-pimaradiene, ent-isokaurene, ent-cassadiene, ent-kaurene, and syn-pimaradiene as substrates. CYP701A8 can convert syn-pimaradien-19,6 beta-olide to momilactone A, EC 1.1.1.295
Cofactors: cytochrome P450 (the enzyme is a cytochrome P450 monooxygenase); heme
Metals and ions: Fe2+ (required, in the heme)
Function: evolution (CYP76M8 falls within a phylogenetic clade of the CYP76M subfamily that, in addition to CYP76M5, CYP76M6, and CYP76M7, which also are found in the c2BGC, has members located elsewhere in the rice genome. Interdependent evolution of biosynthetic gene clusters for momilactone production in rice. Plants are limited to vertical gene transmission, implying that their biosynthetic gene clusters (BGCs) may exhibit distinct inheritance patterns. Rice (Oryza sativa) contains two unlinked BGCs involved in diterpenoid phytoalexin metabolism, with one clearly required for momilactone biosynthesis, while the other is associated with production of phytocassanes. The presence of CYP76M8 in the other phytocassane BGC indicates interdependent evolution of these two BGCs, highlighting the distinct nature of BGC assembly in plants); metabolism (the momilactone biosynthetic gene cluster (BGC) is not only incomplete, but also fractured by the need for CYP76M8 to act in between steps catalyzed by enzymes from this BGC. The presence of CYP76M8 in the other phytocassane BGC indicates interdependent evolution of these two BGCs, highlighting the distinct nature of BGC assembly in plants. CYP76M7 is primarily responsible for phytocassane production. CYP76M8 acts after CYP99A2 and/or CYP99A3 from the momilactone BGC, with the resulting hemiacetal further oxidized to the eponymous lactone by the OsMS1 and/or OsMS2 also from this BGC); physiological function (role for cytochrome P450 (CYP) monooxygenase CYP76M8 from the phytocassane BGC. This CYP76M8 acts after the CYP99A2/3 from the momilactone BGC, producing a hemiacetal intermediate that is oxidized to the eponymous lactone by a short-chain alcohol dehydrogenase also from this BGC)
pH optimum: 7.5 (assay at)
Temperature optimum: 32 °C (assay at)
Names used: CYP76M8; see also EC 1.14.14.112, ent-cassa-12,15-diene 11-hydroxylase